3-O-Methylglucose
Mus musculus, Comparative Toxicogenomics Database, MeSH D019325

Interactions in context:
- Fluorouracil promotes the reaction [SLC2A2 protein results in increased uptake of 3-O-Methylglucose] (PMID 15986457)
- Phloretin inhibits the reaction [Fluorouracil promotes the reaction [SLC2A2 protein results in increased uptake of 3-O-Methylglucose]] (PMID 15986457)
- Phloretin inhibits the reaction [SLC2A2 protein results in increased uptake of 3-O-Methylglucose] (PMID 15986457)
- SLC2A2 protein results in increased uptake of 3-O-Methylglucose (PMID 15986457)
